MNXR196158: L-cystathionine cysteine-lyase

Reaction: (Z)-2-aminobutenoic acid (MNXM1368149) + L-cysteine (MNXM738068) = L,L-cystathionine (MNXM319)
Mass and charge balanced.
Compounds:
- (Z)-2-aminobutenoic acid (MNXM1368149; chebi:18820), C4H7NO2, charge 0, SMILES C/C=C(\N)C(=O)O
- L-cysteine (MNXM738068; chebi:35235), C3H7NO2S, charge 0, SMILES [NH3+][C@@H](CS)C(=O)[O-]
- L,L-cystathionine (MNXM319; chebi:58161), C7H14N2O4S, charge 0, SMILES [NH3+][C@@H](CCSC[C@H]([NH3+])C(=O)[O-])C(=O)[O-]
EC numbers: 4.4.1.1 (cystathionine gamma-lyase)

The same reaction in each source database:
- KEGG R08632 (L-cystathionine cysteine-lyase): L-Cystathionine <=> L-Cysteine + 2-Aminobut-2-enoate
- MetaCyc RXN-14048: L-cystathionine => L-cysteine + (Z)-2-aminobutenoate
- ModelSEED rxn39917 (L-cystathionine cysteine-lyase): L-Cystathionine = L-Cysteine + 2-Aminobut-2-enoate
